Lysine metabolism in an organism that the file does not name
Subsystem of OptFlux repository model iLB1027, a genome-scale metabolic model of an organism that the file does not name. It holds 1 reaction and 3 genes.
The model file names no subsystems; reactions are grouped by the subsystem or pathway that their identifiers have in BiGG, VMH, KEGG or MetaCyc, so a group may be only a fragment of its pathway.

- 2-Oxoglutarate + L-2-Aminoadipate => 2-Oxoadipate + L-Glutamate in the cytoplasm. 2-aminoadipate transaminase (EC 2.6.1.39), encoded by (G_303368 or G_301554) or G_309645.